Pathway figure: Proposed mechanisms for resveratrol's suppression of CYP1 induction
Paper: Effects of resveratrol on drug‐ and carcinogen‐metabolizing enzymes, implications for cancer prevention. Ariane R. Guthrie, et al. Pharmacol Res Perspect. 2017 Feb;5(1):e00294. PMC5461649, F4
Automatic matches of the figure's words to Mus musculus gene names (unchecked): Ahr, oh, Arnt

Caption: Proposed mechanisms for resveratrol's suppression of CYP1 induction. An early model showed that resveratrol inhibited the transformation of the AHR to its nuclear form by forming a complex with the ARNT. Resveratrol has also been shown to act later in the pathway, inhibiting the binding of the nuclear AHR complex to the XRE or inhibiting the recruitment of RNA polymerase II to the DNA. These mechanisms block the transcription of CYP1A1 and CYP1B1. Still, others have proposed that CYP1 inhibition occurs posttranscriptionally. AHR, aryl hydrocarbon receptor; ARNT, aryl hydrocarbon receptor nuclear translocator; CYP, cytochrome P450; XRE, xenobiotic response element.
